EC 1.3.3.3: coproporphyrinogen oxidase (BRENDA) (part 6 of 7)

pH range:
- 6-9 (activity range, recombinant enzyme); Plasmodium falciparum [Nagaraj 2010]
- 6.4-8.4 (80% of the maximum activity within); Saccharomyces cerevisiae, Bos taurus [Camadro 1986, Yoshinaga 1980a]

Temperature optimum:
- 30 °C (assay at); Arabidopsis thaliana [Santana 2002]
- 37 °C; Plasmodium falciparum [Nagaraj 2010]
- 37 °C (assay at); Escherichia coli, Synechocystis sp., Homo sapiens [Breckau 2003, Goto 2010, Kim 2013]
- 37 °C (recombinant enzyme); Plasmodium falciparum [Nagaraj 2010]

Temperature range:
- 25-50 °C (activity range, recombinant enzyme); Plasmodium falciparum [Nagaraj 2010]

pI:
- 6.2 (isoelectric focusing); Saccharomyces cerevisiae [Labbe 1997]

pH stability:
- 3.5 (irreversible inactivation below); Rattus sp. [Battle 1965]
- 7.4 (highest recovery of activity at 0.2 M KCl); Rattus sp. [Grandchamp 1978]

Thermal stability:
- 56 °C (a 2 minute incubation of the protein at 56°C leads to a total loss of enzymatic activity); Saccharomyces cerevisiae [Labbe 1997]

Stability:
- purified enzyme rather unstable, 2 days; Rattus sp. [Sorianello 2000]
- tends to aggregate during prolonged storage at 4°C; Homo sapiens, Mus musculus, Bos taurus [Martasek 1997, Yoshinaga 1997]
- when incubated with 3 M urea, the enzyme is slowly denatured at pH 6.3 and much faster at pH 7.6; Saccharomyces cerevisiae [Labbe 1997]

Storage:
- -20°C, 0.05 M Tris-HCl, pH 7.6, 20% glycerol, 3 months; Saccharomyces cerevisiae [Poulson 1974]
- -20°C, 1% (w/v) NaN3 (100 mM Tris, pH 7.6), several years, no loss of activity; Saccharomyces cerevisiae [Labbe 1997]
- -20°C, 30-65% ammonium sulfate precipitate, 2 months; Rattus sp. [Sorianello 2000]
- -30°C, 0.1 M potassium phosphate, pH 7.6, stable for months; Saccharomyces cerevisiae [Camadro 1986]
- 25°C, 1% (w/v) NaN3 (100 mM Tris, pH 7.6), several months, no loss of activity; Saccharomyces cerevisiae [Labbe 1997]
- 4°C, 0.1 M Tris-HCl, pH 7.4, 50% saturation ammonium sulfate, 2 weeks; Bos taurus [Yoshinaga 1980a]

Oxidation stability:
- GSH and dark conditions protect against autooxidation; Rattus sp. [Kardish 1980]
- succinate protects against oxidation; Cereibacter sphaeroides [Tait 1976]

Crystal structure:
- 25 mg/ml purified recombinant His-tagged enzyme in 20 mM Tris, pH 7.5, 5% v/v glycerol, sitting drop method, 21°C, for C-form crystals: equal volume of protein and reservoir solution, the latter containing 20% PEG 3000, 0.1 M HEPES, pH 7.5, and 0.2 M sodium acetate, optimized sulfur anomalous scattering, for form 1 crystals: sitting drops of protein and reservoir solution, the latter containing 18% PEG 8000, 0.1 M HEPES, pH 7.5, 2% isopropanol, and 0.2 M sodium acetate at 4°C, 13°C, or 21°C, for form II crystals: sitting drops of protein and reservoir solution in a 2:1 mixture, the latter containing 2.2 M ammonium sulfate, 0.1 M Tris, pH 8.5, 21°C, 10% v/v glycerol as cryoprotectant, X-ray diffraction structure determination and anaylsis at 2.0 A and 2.4 A resolution; Saccharomyces cerevisiae [Phillips 2004]
- crystal structure analysis; Homo sapiens, Saccharomyces cerevisiae [Lash 2010]

Cloning:
- 6x-his-tagged enzyme expressed in Escherichia coli; Homo sapiens [Stephenson 2005]
- cpx1 cloned into LambdaZAP; Zea mays [Williams 2006]
- DNA and amino acid sequence determination and analysis, eighteen functional C/EBP binding motifs in the mCPO promoter are found, all are predicted to bind C/EBPs with moderate or higher affinity; Homo sapiens [Anand 2017]
- DNA and amino acid sequence determination and analysis, the murine CPO gene upstream region contains many competent C/EBP binding sites; Mus musculus [Anand 2017]
- DNA sequence determination and analysis of wild-type and mutant genes; Homo sapiens [Wiman 2002]
- expressed in Escherichia coli BL21(DE3) cells; Homo sapiens [Cooper 2005a]
- expressed in Escherichia coli BL21(DE3)RIL cells; Homo sapiens [Stephenson 2007a]
- expressed in Escherichia coli strain BL21(DE3)RIL; Homo sapiens [Gitter 2006, Stephenson 2007a]
- expressed in Escherichia coli with the vector pET21d-CO; Homo sapiens [Morgenthaler 2008]
- expression in Cos-1 cells; Bos taurus [Kohno 1993]
- expression in Escherichia coli; Homo sapiens, Mus musculus [Martasek 1997, Yoshinaga 1997, Medlock 1996, Kohno 1996, Cooper 2005a, Stephenson 2007b]
- expression in Escherichia coli BL21(DE3)RIL; Homo sapiens [Cooper 2005b]
- expression of the His-tagged enzyme in Escherichia coli strain BL21(DE3); Saccharomyces cerevisiae [Phillips 2004]
- functional expression in Escherichia coli; Plasmodium falciparum [Nagaraj 2010]
- gene AtCPO-1, chromosome I, DNA and amino acid sequence determination and analysis, complementation of an enzyme-deletion Saccharomyces cerevisiae hem13 mutant, expression as GFP-fusion protein in transgenic Arabidopsis thaliana plants via Agrobacterium tumefaciens tranbsformation; Arabidopsis thaliana [Santana 2002]
- gene AtCPO-2, DNA sequence determination and analysis, no complementation of an enzyme-deletion Saccharomyces cerevisiae hem13 mutant, possibly a pseudogene; Arabidopsis thaliana [Santana 2002]
- gene CPO, located on chromosome 3q11.2, DNA and amino acid sequence determination and analysis, genotyping of an Italian population; Homo sapiens [Aurizi 2009]
- gene hemF, recombinant overexpression in Aspergillus niger, subcloning in Escherichia coli strain DH5alpha, complementation of a hemF deletion strain; Aspergillus niger [Franken 2013]
- gene LIN2, construction of transgenic plants expressing the mutant LIN2 gene using Agrobacterium tumefaciens strain GV3101 transfection; Arabidopsis thaliana [Guo 2013]
- gene sll1185, overexpression of N-terminally Strep-tagged HemF in Escherichia coli; Synechocystis sp. [Goto 2010]
- in-vitro transcription and translation of the enzyme; Homo sapiens [Susa 2002]
- into pAB24, expression in Saccharomyces cerevisiae BY4743(hem13::kanMX4), wild-type Saccharomyces cerevisiae and Rox1p and Mga2p mutants transformed with an episomic plasmid derived from YEP365, in which KlHEM13 promoter is fused in frame to lacZ; Kluyveromyces lactis [Blanco 2005]
- into the MscI site of pUI1087, generating pKS7, moving of the hemF sequences from pKS7 into pBBR1MCS2, creating pKS9, BamHI DNA fragment deleted from pKS9, omega Sp-St resistance cassette inserted at the remaining unique BamHI site, generating pKS11, from pKS11 3135-bp SmaI fragment containing delta hemF::omegaSpr-Str moved into pSUP202, replacing the vector sequences contained on a 1,348-bp ScaI fragment and creating pKS13, hemF::lacZ transcription reporter plasmid pJZ84 constructed by first inserting a 717-bp SmaI-NcoI DNA fragment from pKS9 into pUI1087, using the flanking PstI-XbaI vector restriction sites, the hemFequences are positioned and correctly oriented in front of a promoterless lacZ gene in plasmid vector pCF1010; Cereibacter sphaeroides [Zeilstra-Ryalls 2006]
- into vector PCRII-TOPO, transferred into vector pcDNA3.1(-), and transfection of LNCaP cells and Cos-7 cells; Homo sapiens [Sinha 2006]
- into vector pET21d; Homo sapiens [Stephenson 2007a]
- into vector PTZ57R/T; Mangifera indica [Vasanthaiah 2006]
- mature form of wild-type CPOX cloned into pET-22, wild-type and mutant protein expressed in Escherichia coli BL21(DE3)plysS; Homo sapiens [Akagi 2006]
- mutant enzyme cloned into pGEX-2T and expressed in Escherichia coli; Homo sapiens [Schmitt 2005]
- northern hybridization analysis; Chlamydomonas reinhardtii [Hill 1995]
- over 200fold overexpression in Escherichia coli strain BL21(DE3), reduction of the toxicity of product protoporphyrin-IX for the bacterial cells by decrease of growth temperature to 20°C; Glycine max [Santana 2002]
- overexpression in Escherichia coli; Escherichia coli [Narita 1999]
- overexpression of hemF oxygen-dependent enzyme form as N-terminally fusion protein with calmodulin-binding-peptide, overexpression of wild-type and mutant enzymes in strain BL21(DE3); Escherichia coli [Breckau 2003]
- recombinant coexpression of HA-tagged wild-type enzyme from healthy donors and of His-tagged mutant enzyme from HCP patients in Escherichia coli strain BL21, the His-enzyme forms a heterodimer in association with the HA-tagged enzyme, The monomeric form of mutated CPOX does not show any activity and homodimeric enzymes derived from HCP mutant show low activity (about 20% of the control). The chimeric heterodimers with wild-type and mutated subunits from HCP patients show low protoporphyrinogen producing activity. The active site of the enzyme involved in the second step of decarboxylation is encoded in exon 6; Homo sapiens [Kim 2013]
- recombinant expression of His-tagged enzyme in Escherichia coli; Plasmodium falciparum [Nagaraj 2010]

Purification:
- 69fold purificationcalcium phosphate gel; Nicotiana tabacum [Hsu 1970]
- ammonium sulfate precipitation, DEAE-Sepharose column chromatography, and Ultrogel Ac44 gel filtration; Saccharomyces cerevisiae [Labbe 1997]
- by Ni2+ affinity chromatography; Homo sapiens [Cooper 2005a, Akagi 2006]
- by nickel affinity chromatography; Homo sapiens [Stephenson 2005]
- Ni-NTA agarose metal affinity resin chromatography; Homo sapiens [Stephenson 2007a]
- Ni2+ affinity chromatography; Homo sapiens [Cooper 2005b]
- Ni2+ affinity column chromatography; Homo sapiens [Cooper 2005a]
- nickel affinity column chromatography; Homo sapiens [Morgenthaler 2008]
- partial; Gallus gallus, Saccharomyces cerevisiae, Cereibacter sphaeroides, Chromatium sp. [Jones 1997, Poulson 1974, Tait 1972, Mori 1972]
- recombinant enzyme from Escherichia coli, 3-step procedure, 119fold to homogeneity; Glycine max [Santana 2002]
- recombinant HA-tagged wild-type enzyme and His-tagged mutant enzyme from Escherichia coli by nickel and heparin affinity chromatography, respectively; Homo sapiens [Kim 2013]
- recombinant hemF oxygen-dependent enzyme form to homogeneity by affinity chromatography, the tag protein is cleaved off by thrombin, recombinant wild-type and mutant enzymes; Escherichia coli [Breckau 2003]
- recombinant His-tagged enzyme from Escherichia coli strain BL21(DE3) by nickel affinity chromatography; Saccharomyces cerevisiae [Phillips 2004]
- recombinant His-tagged enzyme from Escherichia coli, cleavage of the tag; Plasmodium falciparum [Nagaraj 2010]
- recombinant protein, Ni-NTA agarose metal affinity chromatography; Homo sapiens [Stephenson 2007b]
- recombinant terminally Strep-tagged HemF from Escherichia coli to homogeneity; Synechocystis sp. [Goto 2010]
- separation of coproporphyrinogen oxidase, EC 1.3.3.3, from uroporphyrinogen decarboxylase, EC 4.1.1.37, by coproporphyrinogen-III-resin affinity chromatography, elution in a salt gradient; Gallus gallus [Jones 2004]
- separation of uroporphyrinogen decarboxylase, EC 4.1.1.37, from coproporphyrinogen oxidase using porphyrin-affinity chromatography; Gallus gallus [Lash 2011]
- TALON metal affinity resin column chromatography; Homo sapiens [Gitter 2006]
- to homogeneity, chromatography steps; Bos taurus, Chlamydomonas reinhardtii, Mus musculus, Saccharomyces cerevisiae [Yoshinaga 1997, Kohno 1993, Hill 1995, Bogard 1989, Camadro 1986, Yoshinaga 1980a]
- to homogeneity, chromatography techniques; Rattus sp. [Sorianello 2000]
- to homogeneity, recombinant enzyme; Homo sapiens, Mus musculus [Martasek 1997, Yoshinaga 1997, Medlock 1996, Kohno 1996]

Application:
- cloned KlHEM13 is functional and able to replace its homologous gene in Saccharomyces cerevisiae; Kluyveromyces lactis [Blanco 2005]
- cpx1 and cpx2 genes encode almost identical, catalytically active enzymes with distinctive N-terminal peptide sequences, cpx1 encodes a plastid transit peptide, whereas this region is deleted from the cpx2 gene, the 5' regions of both messenger RNAs are highly similar, but the cpx2 gene has an open-reading frame that can encode a new targeting signal; Zea mays [Williams 2006]
- analysis (mass spectrometric assay for the two-step decarboxylative oxidation of coproporphyrinogen III to protoporphyrinogen IX catalyzed by CPO in mitochondria from human lymphocytes. The assay shows good reproducibility, uses simple workup by liquid-liquid extraction of enzymatic products, and employs commercially available substrates and internal standard. It was developed for use in clinical diagnostics of the inherited disorder hereditary coproporphyria); Homo sapiens [Wang 2008]
- functions as a homodimer in solution; Homo sapiens [Stephenson 2005]
- medicine (COPX4 polymorphism is associated with the atypical keto-isocoproporphyrin, utility of urinary porphyrin changes as a biomarker of exposure and potential toxicity in subjects with mercury exposure); Homo sapiens [Heyer 2006a]
- medicine (CPOX4 polymorphism may affect susceptibility for specific neurobehavioral functions associated with mercury exposure in human subjects); Homo sapiens [Echeverria 2006]
- medicine (His158 may have a role in the active site of CPO, none of the conserved histidine residues of the enzyme are essential for catalytic activity although changes in histidines are implicated in the disease state hereditary coproporphyria); Homo sapiens [Gitter 2006]
- medicine (abnormal route for heme biosynthesis in humans suffering from porphyria cutanea tarda or related syndromes such as hexachlorobenzene poisoning); Homo sapiens [Cooper 2005a]
- medicine (chronic exposure of rats to hexachlorobenzene produces an experimental model for human porphyria cutanea tarda. In digitonin-treated hexachlorobenzene mitochondria, coproporphyrinogen oxidase is free in the mitochondrial intermembrane space, whereas in normal mitochondria, 30%-50% remain anchored to the inner membrane); Rattus norvegicus [Sopena 2008]
- medicine (first patient with porphyria where both CPO and delta-aminolaevulinic acid dehydratase are deficient at the molecular level); Homo sapiens [Akagi 2006]
- medicine (function of CPO in heme biosynthesis is apparently conserved between zebrafish and human, suggesting that CPO-MO-injected zebrafish embryos might be a useful in vivo assay system to measure the biological activity of human CPO mutations); Danio rerio [Hanaoka 2006]
- medicine (increase of severity of porphyrias with monovinyl accumulation, ability of the increased levels of C-IV to compete with the authentic substrate has important implications for clinical porphyrias); Homo sapiens [Cooper 2005b]
- medicine (natural polymorphism A814C leading to mutation N272H results in twofold decrease in affinity for coproporphyrinogen-III. Specific activity in liver samples is 40-50% lower than in wild-type, mutation may predispose to impaired heme biosynthesis); Homo sapiens [Li 2009]
- medicine (new combination photodynamic therapy approach for certain cancers); Homo sapiens [Sinha 2006]
- medicine (patients with the specific mutation K404E have a unifying syndrome in which hematological disorders predominate, the so called harderoporphyria, harderoporphyric patients exhibit iron overload secondary to dyserythropoiesis); Homo sapiens [Schmitt 2005]
- medicine (the regulation of the enzyme is important in differentiation therapy for cancer treatment); Homo sapiens [Anand 2017]

Names used:
- copro'gen oxidase; Gallus gallus, Homo sapiens [Jones 1997, Jones 2004, Stephenson 2005, Cooper 2005a, Cooper 2005b, Morgenthaler 2008]
- Coprogen oxidase; Zea mays [Williams 2006]
- coproporphyinogen oxidase; Homo sapiens [Kim 2013]
- coproporphyrinogen III oxidase; Escherichia coli, Vigna radiata var. radiata, Glycine max, Lotus japonicus, Arabidopsis thaliana, Homo sapiens, Cereibacter sphaeroides, Zea mays, Plasmodium falciparum, Synechocystis sp., Saccharomyces cerevisiae, Aspergillus niger, Mus musculus, Synechocystis sp. PCC 6803 [Breckau 2003, Santana 2002, Schmitt 2005, Zeilstra-Ryalls 2006, Williams 2006, Wang 2008, Silva 2008, Bjoerkman 2006, Heyer 2006b, Aurizi 2009, Nagaraj 2010, Goto 2010, Guo 2013, Labbe 1997, Franken 2013, Pratibha 2017, Modis 2019, Ma 2020, Skotnicova 2018]
- coproporphyrinogen oxidase; Homo sapiens, Mus musculus [Akagi 2006, Anand 2017]
- coproporphyrinogen-III oxidase; Escherichia coli [Macieira 2003]
- CPgen oxidase; Synechocystis sp. [Goto 2010]
- CPGox; Rattus sp. [Sorianello 2000]
- CPO; Homo sapiens, Escherichia coli, Saccharomyces cerevisiae, Vigna radiata var. radiata, Glycine max, Lotus japonicus, Arabidopsis thaliana, Kluyveromyces lactis, Danio rerio, Gallus gallus, Plasmodium falciparum, Synechocystis sp., Aspergillus niger, Mus musculus, Synechocystis sp. PCC 6803 [Medlock 1996, Susa 2002, Macieira 2003, Breckau 2003, Phillips 2004, Wiman 2002, Santana 2002, Layer 2005, Sinha 2006, Akagi 2006, Blanco 2005, Qian 2005, Hanaoka 2006, Schmitt 2005, Gitter 2006, Stephenson 2007a, Wang 2008, Lash 2010, Nagaraj 2010, Goto 2010, Lash 2011, Guo 2013, Labbe 1997, Franken 2013, Anand 2017]
- CPO; further papers [Pratibha 2017, Maytin 2018, Skotnicova 2018]
- CPO (CPO is the sixth enzyme in the heme biosynthetic pathway); Homo sapiens [Stephenson 2007a]
- CPO III oxidase; Arabidopsis thaliana [Pratibha 2017]
- CPOX; Escherichia coli, Homo sapiens, Mus musculus [Narita 1999, Akagi 2006, Heyer 2006a, Bjoerkman 2006, Heyer 2006b, Aurizi 2009, Kim 2013, Stephenson 2007b, Lambie 2018, Modis 2019, Loskove 2019, Moghe 2019]
- CPOX4; Homo sapiens [Echeverria 2006]
- CPX; Homo sapiens [Martasek 1997]
- CPX1; Zea mays [Williams 2006]
- CPX2; Zea mays [Williams 2006]
- HEM13; Saccharomyces cerevisiae [Labbe 1997]
- Hem13p; Saccharomyces cerevisiae [Phillips 2004]
- HemF; Escherichia coli, Cereibacter sphaeroides, Synechocystis sp., Aspergillus niger, Synechocystis sp. PCC 6803 [Macieira 2003, Breckau 2003, Layer 2005, Zeilstra-Ryalls 2006, Goto 2010, Franken 2013, Skotnicova 2018]
- HEMN1; Arabidopsis thaliana [Pratibha 2017]
- KlHEM13; Kluyveromyces lactis [Blanco 2005]
- LIN2; Arabidopsis thaliana [Guo 2013]
- LMM2; Glycine max [Ma 2020]
- O2-dependent coproporphyrinogen III oxidase; Homo sapiens [Silva 2008]
- oxygen-dependent coproporphyrinogen III oxidase; Escherichia coli, Saccharomyces cerevisiae [Layer 2005, Silva 2011]
- oxygen-dependent coproporphyrinogen-III oxidase; Homo sapiens [Stephenson 2007b]
- Sll1185; Synechocystis sp. [Goto 2010]

References:
[Sorianello 2000] Sorianello, E.M.; Mazzetti, M.B. Function and structure of rat hepatic coproporphyrinogen oxidase (2000), Comp. Biochem. Physiol. B, 127, 155-164.
[Narita 1999] Narita, S.; Taketani, S.; Inokuchi, H. Oxidation of protoporphyrinogen IX in Escherichia coli is mediated by the aerobic coproporphyrinogen oxidase (1999), Mol. Gen. Genet., 261, 1012-1020.
[Martasek 1997] Martasek, P.; Camadro, J.M.; Raman, R.S.; Lecomte, M.C.; Le Caer, J.P.; Demeler, B.; Grandchamp, B.; Labbe, P. Human coproporphyrinogen oxidase. Biochemical characterization of recombinant normal and R231W mutated enzymes expressed in E. coli as soluble, catalytically active homodimers (1997), Cell. Mol. Biol., 43, 47-58.
[Yoshinaga 1997] Yoshinaga, T. Purification and properties of coproporphyrinogen III oxidase from bovine liver (1997), Methods Enzymol., 281, 355-367.
[Jones 1997] Jones, M.A.; Hamilton, M.L.; Lash, T.D. Effect of covalent modification on coproporphyrinogen oxidase from chicken red blood cells (1997), Prep. Biochem. Biotechnol., 27, 47-57.
[Medlock 1996] Medlock, A.E.; Dailey, H.A. Human coproporphyrinogen oxidase is not a metalloprotein (1996), J. Biol. Chem., 271, 32507-32510.
[Kohno 1993] Kohno, H.; Furukawa, T.; Yoshinaga, T.; Tokunaga, R.; Taketani, S. Coproporhyrinogen oxidase. Purification, molecular cloning, and induction of mRNA during erythroid differentiation (1993), J. Biol. Chem., 268, 21359-21363.
[Kohno 1996] Kohno, H.; Furukawa, T.; Tokunaga, R.; Taketani, S.; Yoshinaga, T. Mouse coprophorphyrinogen oxidase is a copper-containing enzyme: expression in E. coli and site-directed mutagenesis (1996), Biochim. Biophys. Acta, 1292, 156-162.
[Hill 1995] Hill, K.L.; Merchant, S. Coordinate expression of coproporphyrinogen oxidase and cytochrome c6 in the green alga Chlamydomonas reinhardtii in response to changes in copper availability (1995), EMBO J., 14, 857-865.
[Bogard 1989] Bogard, M.; Camadro, J.M.; Labbe, P. Purification and properties of mouse liver coproporphyrinogen oxidase (1989), Eur. J. Biochem., 181, 417-421.
[Camadro 1986] Camadro, J.M.; Chambon, H.; Jolles, J.; Labbe, P. Purification and properties of coproporphyrinogen oxidase from yeast Saccharomyces cerevisiae (1986), Eur. J. Biochem., 156, 579-587.
[Yoshinaga 1980a] Yoshinaga, T.; Sano, S. Coproporphyrinogen oxidase. I. Purification, properties, and activation by phospholipids (1980), J. Biol. Chem., 255, 4722-4726.
[Kardish 1980] Kardish, R.M.; Woods, J.S. Measurement of heme biosynthetic enzymes in mammalian tissues. II. Coproporphyrinogen oxidase (1980), J. Appl. Biochem., 2, 168-174.
[Grandchamp 1978] Grandchamp, B.; Phung, N.; Nordmann, Y. The mitochondrial localization of coproporphyrinogen III oxidase (1978), Biochem. J., 176, 97-102.
[Poulson 1974] Poulson, R.; Polglase, W.J. Aerobic and anaerobic coproporphyrinogenase activities in extracts from Saccharomyces cerevisiae. Purification and characterization (1974), J. Biol. Chem., 249, 6367-6371.
[Tait 1976] Tait, G.H. Coproporphyrinogenase activities in extracts of Rhodopseudomonas spheroids (1976), Biochem. J., 118, 28P-29P.
[Tait 1972] Tait, G.H. Coproporphyrinogenase activities in extracts of Rhodopseudomonas spheroids and Chromatium strain D (1972), Biochem. J., 128, 1159-1169.
[Mori 1972] Mori, M.; Sano, S. Studies on the formation of protoporphyrin IX by anaerobic bacteria (1972), Biochim. Biophys. Acta, 264, 252-262.
[Hsu 1970] Hsu, W.P.; Miller, G.W. Coproporphyrinogenase in tobacco (Nicotiana tabacum L.) (1970), Biochem. J., 117, 215-220.
[Battle 1965] Battle, A.M.del C.; Benson, A.; Rimington, C. Purification and properties of coproporphyrinogenase (1965), Biochem. J., 97, 731-740.
[Jones 2004] Jones, M.A.; Taneja, M.; Xu, Y.; Chung, W.; Stob, C.M.; Lash, T.D. An effective chromatographic separation of chicken red blood cell coproporphyrinogen oxidase and uroporphyrinogen decarboxylase, two enzymes in heme biosynthesis (2004), Bioorg. Med. Chem. Lett., 14, 5559-5564.
[Susa 2002] Susa, S.; Daimon, M.; Ono, H.; Li, S.; Yoshida, T.; Kato, T. Heme inhibits the mitochondrial import of coproporphyrinogen oxidase. Comments (2002), Blood, 100, 4678-4679.
[Macieira 2003] Macieira, S.; Martins, B.M.; Huber, R. Oxygen-dependent coproporphyrinogen-III oxidase from Escherichia coli: one-step purification and biochemical characterisation (2003), FEMS Microbiol. Lett., 226, 31-37.
[Breckau 2003] Breckau, D.; Mahlitz, E.; Sauerwald, A.; Layer, G.; Jahn, D. Oxygen-dependent coproporphyrinogen III oxidase (HemF) from Escherichia coli is stimulated by manganese (2003), J. Biol. Chem., 278, 46625-46631.
[Phillips 2004] Phillips, J.D.; Whitby, F.G.; Warby, C.A.; Labbe, P.; Yang, C.; Pflugrath, J.W.; Ferrara, J.D.; Robinson, H.; Kushner, J.P.; Hill, C.P. Crystal structure of the oxygen-dependant coproporphyrinogen oxidase (Hem13p) of Saccharomyces cerevisiae (2004), J. Biol. Chem., 279, 38960-38968.
[Wiman 2002] Wiman, A.; Floderus, Y.; Harper, P. Two novel mutations and coexistence of the 991C>T and the 1339C>T mutation on a single allele in the coproporphyrinogen oxidase gene in Swedish patients with hereditary coproporphyria (2002), J. Hum. Genet., 47, 407-412.
[Santana 2002] Santana, M.A.; Tan, F.C.; Smith, A.G. Molecular characterization of coproporphyrinogen oxidase from Glycine max and Arabidopsis thaliana (2002), Plant Physiol. Biochem., 40, 289-298.
[Stephenson 2005] Stephenson, J.R.; Thomas, N.E.; Friesen, J.A.; Jones, M.A. Use of crosslinking to assess subunit interaction of recombinant human coproporphyrinogen oxidase (2005), Am. J. Biochem. Biotechnol., 1, 103-106.
[Layer 2005] Layer, G.; Kervio, E.; Morlock, G.; Heinz, D.W.; Jahn, D.; Retey, J.; Schubert, W.D. Structural and functional comparison of HemN to other radical SAM enzymes (2005), Biol. Chem., 386, 971-980.
[Cooper 2005a] Cooper, C.L.; Stob, C.M.; Jones, M.A.; Lash, T.D. Metabolism of pentacarboxylate porphyrinogens by highly purified human coproporphyrinogen oxidase: further evidence for the existence of an abnormal pathway for heme biosynthesis (2005), Bioorg. Med. Chem., 13, 6244-6251.
[Sinha 2006] Sinha, A.K.; Anand, S.; Ortel, B.J.; Chang, Y.; Mai, Z.; Hasan, T.; Maytin, E.V. Methotrexate used in combination with aminolaevulinic acid for photodynamic killing of prostate cancer cells (2006), Br. J. Cancer, 95, 485-495.
[Akagi 2006] Akagi, R.; Inoue, R.; Muranaka, S.; Tahara, T.; Taketani, S.; Anderson, K.E.; Phillips, J.D.; Sassa, S. Dual gene defects involving delta-aminolaevulinate dehydratase and coproporphyrinogen oxidase in a porphyria patient (2006), Br. J. Haematol., 132, 237-243.
[Blanco 2005] Blanco, M.; Becerra, M.; Gonzalez-Siso, M.I.; Cerdan, M.E. Functional characterization of KlHEM13, a hypoxic gene of Kluyveromyces lactis (2005), Can. J. Microbiol., 51, 241-249.
[Qian 2005] Qian, F.; Zhen, F.; Ong, C.; Jin, S.W.; Meng Soo, H.; Stainier, D.Y.; Lin, S.; Peng, J.; Wen, Z. Microarray analysis of zebrafish cloche mutant using amplified cDNA and identification of potential downstream target genes (2005), Dev. Dyn., 233, 1163-1172.
[Hanaoka 2006] Hanaoka, R.; Katayama, S.; Dawid, I.B.; Kawahara, A. Characterization of the heme synthesis enzyme coproporphyrinogen oxidase (CPO) in zebrafish erythrogenesis (2006), Genes Cells, 11, 293-303.
[Schmitt 2005] Schmitt, C.; Gouya, L.; Malonova, E.; Lamoril, J.; Camadro, J.M.; Flamme, M.; Rose, C.; Lyoumi, S.; Da Silva, V.; Boileau, C.; Grandchamp, B.; Beaumont, C.; Deybach, J.C.; Puy, H. Mutations in human CPO gene predict clinical expression of either hepatic hereditary coproporphyria or erythropoietic harderoporphyria (2005), Hum. Mol. Genet., 14, 3089-3098.
[Zeilstra-Ryalls 2006] Zeilstra-Ryalls, J.H.; Schornberg, K.L. Analysis of hemF gene function and expression in Rhodobacter sphaeroides 2.4.1 (2006), J. Bacteriol., 188, 801-804.
[Vasanthaiah 2006] Vasanthaiah, H.K.; Ravishankar, K.V.; Shivashankara, K.S.; Anand, L.; Narayanaswamy, P.; Mukunda, G.; Prasad, T.G. Cloning and characterization of differentially expressed genes of internal breakdown in mango fruit (Mangifera indica) (2006), J. Plant Physiol., 163, 671-679.
[Cooper 2005b] Cooper, C.L.; Lash, T.D.; Jones, M.A. Kinetic evaluation of human cloned coproporphyrinogen oxidase using a ring isomer of the natural substrate (2005), Med. Sci. Monit., 11, BR420-BR425.
[Gitter 2006] Gitter, S.J.; Cooper, C.L.; Friesen, J.A.; Jones, M.A. Investigation of the catalytic and structural roles of conserved histidines of human coproporphyrinogen oxidase using site-directed mutagenesis (2006), Med. Sci. Monit., 13, BR1-BR10.
[Echeverria 2006] Echeverria, D.; Woods, J.S.; Heyer, N.J.; Rohlman, D.; Farin, F.M.; Li, T.; Garabedian, C.E. The association between a genetic polymorphism of coproporphyrinogen oxidase, dental mercury exposure and neurobehavioral response in humans (2006), Neurotoxicol. Teratol., 28, 39-48.
[Williams 2006] Williams, P.; Hardeman, K.; Fowler, J.; Rivin, C. Divergence of duplicated genes in maize: evolution of contrasting targeting information for enzymes in the porphyrin pathway (2006), Plant J., 45, 727-739.
[Stephenson 2007a] Stephenson, J.R.; Stacey, J.A.; Morgenthaler, J.B.; Friesen, J.A.; Lash, T.D.; Jones, M.A. Role of aspartate 400, arginine 262, and arginine 401 in the catalytic mechanism of human coproporphyrinogen oxidase (2007), Protein Sci., 16, 401-410.
[Heyer 2006a] Heyer, N.J.; Bittner, A.C.; Echeverria, D.; Woods, J.S. A cascade analysis of the interaction of mercury and coproporphyrinogen oxidase (CPOX) polymorphism on the heme biosynthetic pathway and porphyrin production (2006), Toxicol. Lett., 161, 159-166.
[Wang 2008] Wang, Y.; Gatti, P.; Sadilek, M.; Scott, C.R.; Turecek, F.; Gelb, M.H. Direct assay of enzymes in heme biosynthesis for the detection of porphyrias by tandem mass spectrometry. Uroporphyrinogen decarboxylase and coproporphyrinogen III oxidase (2008), Anal. Chem., 80, 2599-2605.
[Silva 2008] Silva, P.J.; Ramos, M.J. A comparative density-functional study of the reaction mechanism of the O2-dependent coproporphyrinogen III oxidase (2008), Bioorg. Med. Chem., 16, 2726-2733.
[Morgenthaler 2008] Morgenthaler, J.B.; Barto, R.L.; Lash, T.D.; Jones, M.A. Use of di- and tripropionate substrate analogs to probe the active site of human recombinant coproporphyrinogen oxidase (2008), Med. Sci. Monit., 14, BR1-BR7.
[Bjoerkman 2006] Bjoerkman, L.; Vahter, M. A cascade analysis of the interaction of mercury and coproporphyrinogen oxidase (CPOX) polymorphism on the heme biosynthetic pathway and porphyrin production by Heyer et al. [Toxicol. Lett. 161 (2006) 159-166]. Comment (2007), Toxicol. Lett., 169, 91-92.
[Heyer 2006b] Heyer, N.J.; Bittner, A.C.; Echeverria, D.; Woods, J.S. A cascade analysis of the interaction of mercury and coproporphyrinogen oxidase (CPOX) polymorphism on the heme biosynthetic pathway and porphyrin production by Heyer et al. [Toxicol. Lett. 161 (2006) 159-166]. Reply (2007), Toxicol. Lett., 169, 93-94.
[Aurizi 2009] Aurizi, C.; Lupia Palmieri, G.; Barbieri, L.; Macri, A.; Sorge, F.; Usai, G.; Biolcati, G. Four novel mutations of the coproporphyrinogen III oxidase gene (2009), Cell. Mol. Biol., 55, 15-18.
[Sopena 2008] Sopena, Y.E.; Ferramola de Sancovich, A.M.; Sancovich, H.A. Hexachlorobenzene treatment on hepatic mitochondrial function parameters and intracellular coproporphyrinogen oxidase location (2008), Int. J. Toxicol., 27, 455-465.
[Li 2009] Li, T.; Woods, J.S. Cloning, expression, and biochemical properties of CPOX4, a genetic variant of coproporphyrinogen oxidase that affects susceptibility to mercury toxicity in humans (2009), Toxicol. Sci., 109, 228-236.
[Lash 2010] Lash, T.D.; Mani, U.N.; Keck, A.S.; Jones, M.A. Normal and abnormal heme biosynthesis. 6. Synthesis and metabolism of a series of monovinylporphyrinogens related to harderoporphyrinogen. Further insights into the oxidative decarboxylation of porphyrinogen substrates by coproporphyrinogen oxidase (2010), J. Org. Chem., 75, 3183-3192.
[Nagaraj 2010] Nagaraj, V.A.; Prasad, D.; Arumugam, R.; Rangarajan, P.N.; Padmanaban, G. Characterization of coproporphyrinogen III oxidase in Plasmodium falciparum cytosol (2010), Parasitol. Int., 59, 121-127.
[Goto 2010] Goto, T.; Aoki, R.; Minamizaki, K.; Fujita, Y. Functional differentiation of two analogous coproporphyrinogen III oxidases for heme and chlorophyll biosynthesis pathways in the cyanobacterium Synechocystis sp. PCC 6803 (2010), Plant Cell Physiol., 51, 650-663.
[Lash 2011] Lash, T.D.; Lamm, T.R.; Schaber, J.A.; Chung, W.H.; Johnson, E.K.; Jones, M.A. Normal and abnormal heme biosynthesis. Part 7. Synthesis and metabolism of coproporphyrinogen-III analogues with acetate or butyrate side chains on rings C and D. Development of a modified model for the active site of coproporphyrinogen oxidase (2011), Bioorg. Med. Chem., 19, 1492-1504.
[Silva 2011] Silva, P.J.; Ramos, M.J. Computational characterization of the substrate-binding mode in coproporphyrinogen III oxidase (2011), J. Phys. Chem. B, 115, 1903-1910.
[Guo 2013] Guo, C.Y.; Wu, G.H.; Xing, J.; Li, W.Q.; Tang, D.Z.; Cui, B.M. A mutation in a coproporphyrinogen III oxidase gene confers growth inhibition, enhanced powdery mildew resistance and powdery mildew-induced cell death in Arabidopsis (2013), Plant Cell Rep., 32, 687-702.
[Labbe 1997] Labbe, P. Purification and properties of coproporphyrinogen III oxidase from yeast (1997), Methods Enzymol., 281, 367-378.
[Franken 2013] Franken, A.C.; Werner, E.R.; Haas, H.; Lokman, B.C.; van den Hondel, C.A.; Ram, A.F.; de Weert, S.; Punt, P.J. The role of coproporphyrinogen III oxidase and ferrochelatase genes in heme biosynthesis and regulation in Aspergillus niger (2013), Appl. Microbiol. Biotechnol., 97, 9773-9785 .
[Kim 2013] Kim, D.H.; Hino, R.; Adachi, Y.; Kobori, A.; Taketani, S. The enzyme engineering of mutant homodimer and heterodimer of coproporphyinogen oxidase contributes to new insight into hereditary coproporphyria and harderoporphyria (2013), J. Biochem., 154, 551-559 .
[Anand 2017] Anand, S.; Rollakanti, K.R.; Brankov, N.; Brash, D.E.; Hasan, T.; Maytin, E.V. Fluorouracil enhances photodynamic therapy of squamous cell carcinoma via a p53-independent mechanism that increases protoporphyrin IX levels and tumor cell death (2017), Mol. Cancer Ther., 16, 1092-1101 .
[Pratibha 2017] Pratibha, P.; Singh, S.K.; Srinivasan, R.; Bhat, S.R.; Sreenivasulu, Y. Gametophyte development needs mitochondrial coproporphyrinogen III oxidase function (2017), Plant Physiol., 174, 258-275 .
[Stephenson 2007b] Stephenson, J.R.; Stacey, J.A.; Morgenthaler, J.B.; Friesen, J.A.; Lash, T.D.; Jones, M.A. Role of aspartate 400, arginine 262, and arginine 401 in the catalytic mechanism of human coproporphyrinogen oxidase (2007), Protein Sci., 16, 401-410 .
[Lambie 2018] Lambie, D.; Florkowski, C.; Sies, C.; Raizis, A.; Siu, W.K.; Towns, C. A case of hereditary coproporphyria with posterior reversible encephalopathy and novel coproporphyrinogen oxidase gene mutation c.863T>G (p.Leu288Trp) (2018), Ann. Clin. Biochem., 55, 616-619 .
[Modis 2019] Modis, K.; Ramanujam, V.; Govar, A.; Lopez, E.; Anderson, K.; Wang, R.; Szabo, C. Cystathionine-gamma-lyase (CSE) deficiency increases erythropoiesis and promotes mitochondrial electron transport via the upregulation of coproporphyrinogen III oxidase and consequent stimulation of heme biosynthesis (2019), Biochem. Pharmacol., 169, 113604 .
[Maytin 2018] Maytin, E.V.; Anand, S.; Riha, M.; Lohser, S.; Tellez, A.; Ishak, R.; Karpinski, L.; Sot, J.; Hu, B.; Denisyuk, A.; Davis, S.C.; Kyei, A.; Vidimos, A. 5-Fluorouracil enhances protoporphyrin IX accumulation and lesion clearance during photodynamic therapy of actinic keratoses A mechanism-based clinical trial (2018), Clin. Cancer Res., 24, 3026-3035 .
[Ma 2020] Ma, J.; Yang, S.; Wang, D.; Tang, K.; Feng, X.X.; Feng, X.Z. Genetic mapping of a light-dependent lesion mimic mutant reveals the function of coproporphyrinogen III oxidase homolog in soybean (2020), Front. Plant Sci., 11, 557 .
[Skotnicova 2018] Skotnicova, P.; Sobotka, R.; Shepherd, M.; Hajek, J.; Hrouzek, P.; Tichy, M. The cyanobacterial protoporphyrinogen oxidase HemJ is a new b-type heme protein functionally coupled with coproporphyrinogen III oxidase (2018), J. Biol. Chem., 293, 12394-12404 .
[Loskove 2019] Loskove, Y.; Yasuda, M.; Chen, B.; Nazarenko, I.; Cody, N.; Desnick, R.J. Acute hepatic porphyrias Identification of 46 hydroxymethylbilane synthase, 11 coproporphyrinogen oxidase, and 20 protoporphyrinogen oxidase novel mutations (2019), Mol. Genet. Metab., 128, 352-357 .
[Moghe 2019] Moghe, A.; Ramanujam, V.M.S.; Phillips, J.D.; Desnick, R.J.; Anderson, K.E. Harderoporphyria Case of lifelong photosensitivity associated with compound heterozygous coproporphyrinogen oxidase (CPOX) mutations (2019), Mol. Genet. Metab. Rep., 19, 100457 .